Ortholog: hemoglobin subunit theta
KEGG ortholog K13827
Symbol: HBQ1

[Functional classification]
  KEGG Orthology (KO) > Not Included in Pathway or Brite > Unclassified: signaling and cellular processes > Others

[Genes in model organisms]
  Homo sapiens (human): HBQ1
  Mus musculus (house mouse): Hbq1a, Hbq1b
  Rattus norvegicus (rat): Hbq1b

[References]
  Hsu SL et al. Structure and expression of the human theta 1 globin gene. Nature 331:94-6 (1988) PMID:3422341
